A lipid-related gene of Arabidopsis thaliana (LIPID MAPS Proteome Database).

EC Number: 1.1.1.8
Summary: Encodes a putative dihydroxyacetone phosphate (DHAP) reductase involved in glycerol-3-phosphate supply within the chloroplast for synthesis of glycerolipids. Mutants have reduced levels of hexadecatrienoic acid, which is rescued by exogenous glycerol-3-phosphate. This gene appears to be involved in the flux of fatty acids in the prokaryotic glyerolipid biosynthesis pathway.
Biophysicochemical Properties: Kinetic parameters: KM=0.33 uM for glycerone phosphate {ECO:0000269 PubMed:22645576}; Vmax=49 umol/min/mg enzyme toward glycerone phosphate {ECO:0000269 PubMed:22645576};
Catalytic Activity: sn-glycerol 3-phosphate + NAD(+) = glycerone phosphate + NADH. {ECO:0000269 PubMed:14729910, ECO:0000269 PubMed:15044700, ECO:0000269 PubMed:22645576}.
Disruption Phenotype: No visible phenotype under normal growth conditions, but leaves have decreased levels of hexadecatrienoic fatty acid (16:3) and increased levels of oleic acid (18:1). {ECO:0000269 PubMed:14729910, ECO:0000269 PubMed:15044700}.
Function: Required to supply glycerol-3-phosphate in the chloroplast for the synthesis of glycerolipids. Required for activation of systemic acquired resistance (SAR). Provision of glycerol-3-phosphate may be involved in generating lipid signals necessary for mediating defense responses and SAR. {ECO:0000269 PubMed:14729910, ECO:0000269 PubMed:15044700, ECO:0000269 PubMed:17431038, ECO:0000269 PubMed:18088304, ECO:0000269 PubMed:22645576}.
Pathway: Membrane lipid metabolism; glycerophospholipid metabolism.
Similarity: Belongs to the NAD-dependent glycerol-3-phosphate dehydrogenase family. {ECO:0000305}.
Subcellular Location: Plastid, chloroplast {ECO:0000250}.
Reactome pathways: Glycerophospholipid biosynthesis; Phospholipid metabolism; Synthesis of PA; Triglyceride Biosynthesis
GO function: glycerol-3-phosphate dehydrogenase [NAD+] activity (IGI); NAD binding (IEA)
GO process: carbohydrate metabolic process (IEA); glycerol-3-phosphate catabolic process (IEA); glycerolipid biosynthetic process (IMP); glycerolipid metabolic process (IMP); glycerophospholipid metabolic process (IEA); phospholipid biosynthetic process (IEA); systemic acquired resistance (IMP)
GO component: chloroplast envelope (IDA); glycerol-3-phosphate dehydrogenase complex (IEA)
Domains: 6-phosphogluconate dehydrogenase, C-terminal-like; Dehydrogenase, multihelical; Glycerol-3-phosphate dehydrogenase, NAD-dependent; Glycerol-3-phosphate dehydrogenase, NAD-dependent, C-terminal; Glycerol-3-phosphate dehydrogenase, NAD-dependent, N-terminal; NAD(P)-binding domain

Together, these records describe GLY1, glycerol-3-phosphate dehydrogenase [NAD(+)] 2 (Arabidopsis thaliana).